Reaction catalysed:
- a UDP-3-O-[(3R)-3-hydroxyacyl]-N-acetyl-alpha-D-glucosamine + H2O = a UDP-3-O-[(3R)-3-hydroxyacyl]-alpha-D-glucosamine + acetate
Rhea reactions: UDP-3-O-[(3R)-3-hydroxytetradecanoyl]-N-acetyl-alpha-D-glucosamine + H2O = UDP-3-O-[(3R)-3-hydroxytetradecanoyl]-alpha-D-glucosamine + acetate (RHEA:25209); a UDP-3-O-[(3R)-3-hydroxyacyl]-N-acetyl-alpha-D-glucosamine + H2O = a UDP-3-O-[(3R)-3-hydroxyacyl]-alpha-D-glucosamine + acetate (RHEA:67816)
Cofactors recorded on its proteins: Zn(2+) (322), Fe(2+) (1)
Pathways recorded on its proteins:
- Glycolipid biosynthesis; lipid IV(A) biosynthesis; lipid IV(A) from (3R)-3-hydroxytetradecanoyl-[acyl-carrier-protein] and UDP-N-acetyl-alpha-D-glucosamine (322)

Swiss-Prot proteins (322 in 318 organisms):
- Acidithiobacillus ferrooxidans (strain ATCC 23270 / DSM 14882 / CIP 104768 / NCIMB 8455) (Ferrobacillus ferrooxidans (strain ATCC 23270)): lpxC (B7J3W7)
- Acidithiobacillus ferrooxidans (strain ATCC 53993 / BNL-5-31) (Leptospirillum ferrooxidans (ATCC 53993)): lpxC (B5ELD7)
- Acidovorax ebreus (strain TPSY) (Diaphorobacter sp. (strain TPSY)): lpxC (B9MFQ5)
- Acidovorax sp. (strain JS42): lpxC (A1WBZ9)
- Acinetobacter baumannii (strain AB307-0294): lpxC (B7GV79)
- Acinetobacter baumannii (strain ACICU): lpxC (B2I1I9)
- Acinetobacter baumannii (strain ATCC 17978 / DSM 105126 / CIP 53.77 / LMG 1025 / NCDC KC755 / 5377): lpxC (A3M9X5)
- Acinetobacter baumannii (strain AYE): lpxC (B0V9D9)
- Acinetobacter baumannii (strain SDF): lpxC (B0VNZ3)
- Acinetobacter baylyi (strain ATCC 33305 / BD413 / ADP1): lpxC (Q6F709)
- Actinobacillus pleuropneumoniae serotype 3 (strain JL03): lpxC (B0BRI3)
- Actinobacillus pleuropneumoniae serotype 5b (strain L20): lpxC (A3MY96)
- Actinobacillus pleuropneumoniae serotype 7 (strain AP76): lpxC (B3GZL4)
- Actinobacillus succinogenes (strain ATCC 55618 / DSM 22257 / CCUG 43843 / 130Z): lpxC (A6VQM7)
- Aeromonas hydrophila subsp. hydrophila (strain ATCC 7966 / DSM 30187 / BCRC 13018 / CCUG 14551 / JCM 1027 / KCTC 2358 / NCIMB 9240 / NCTC 8049): lpxC (A0KPW7)
- Aeromonas salmonicida (strain A449): lpxC (A4SI61)
- Albidiferax ferrireducens (strain ATCC BAA-621 / DSM 15236 / T118) (Rhodoferax ferrireducens): lpxC (Q21SY0)
- Alcanivorax borkumensis (strain ATCC 700651 / DSM 11573 / NCIMB 13689 / SK2): lpxC (Q0VRZ6)
- Aliarcobacter butzleri (strain RM4018) (Arcobacter butzleri): lpxC (A8EWD3)
- Aliivibrio fischeri (strain ATCC 700601 / ES114) (Vibrio fischeri): lpxC (Q5E2Q6)
- Aliivibrio salmonicida (strain LFI1238) (Vibrio salmonicida (strain LFI1238)): lpxC (B6ELH0)
- Alkalilimnicola ehrlichii (strain ATCC BAA-1101 / DSM 17681 / MLHE-1): lpxC (Q0A6K9)
- Anaeromyxobacter dehalogenans (strain 2CP-C): lpxC (Q2IPK1)
- Anaeromyxobacter sp. (strain Fw109-5): lpxC (A7H914)
- Aquifex aeolicus (strain VF5): lpxC (O67648)
- Arabidopsis thaliana (Mouse-ear cress): LPXC1 (F4IAT8), LPXC2 (P0DKB7), LPXC3 (P0DKB8), LPXC4 (P0DKB9), LPXC5 (F4IAW1)
- Aromatoleum aromaticum (strain DSM 19018 / LMG 30748 / EbN1) (Azoarcus sp. (strain EbN1)): lpxC (Q5P702)
- Azoarcus olearius: lpxC (A1K3V2)
- Azotobacter vinelandii (strain DJ / ATCC BAA-1303): lpxC (C1DQA6)
- Bacteroides thetaiotaomicron (strain ATCC 29148 / DSM 2079 / JCM 5827 / CCUG 10774 / NCTC 10582 / VPI-5482 / E50): lpxC/fabZ (Q8A015)
- Bdellovibrio bacteriovorus (strain ATCC 15356 / DSM 50701 / NCIMB 9529 / HD100): lpxC (Q6MKC0)
- Blochmanniella floridana: lpxC (Q7VQI3)
- Blochmanniella pennsylvanica (strain BPEN): lpxC (Q493P6)
- Bordetella avium (strain 197N): lpxC (Q2KVH1)
- Bordetella bronchiseptica (strain ATCC BAA-588 / NCTC 13252 / RB50) (Alcaligenes bronchisepticus): lpxC (Q7WFS8)
- Bordetella parapertussis (strain 12822 / ATCC BAA-587 / NCTC 13253): lpxC (Q7W4C0)
- Bordetella pertussis (strain Tohama I / ATCC BAA-589 / NCTC 13251): lpxC (Q7VUQ9)
- Brucella abortus (strain 2308): lpxC (Q2YLZ2)
- Brucella abortus (strain S19): lpxC (B2S6P7)
- Brucella abortus biovar 1 (strain 9-941): lpxC (Q57C85)
- Brucella canis (strain ATCC 23365 / NCTC 10854 / RM-666): lpxC (A9M683)
- Brucella melitensis biotype 1 (strain ATCC 23456 / CCUG 17765 / NCTC 10094 / 16M): lpxC (Q8YI59)
- Brucella melitensis biotype 2 (strain ATCC 23457): lpxC (C0RE63)
- Brucella ovis (strain ATCC 25840 / 63/290 / NCTC 10512): lpxC (A5VRG8)
- Brucella suis (strain ATCC 23445 / NCTC 10510): lpxC (B0CHL2)
- Brucella suis biovar 1 (strain 1330): lpxC (Q8FZP9)
- Burkholderia ambifaria (strain ATCC BAA-244 / DSM 16087 / CCUG 44356 / LMG 19182 / AMMD) (Burkholderia cepacia (strain AMMD)): lpxC (Q0BIJ4)
- Burkholderia ambifaria (strain MC40-6): lpxC (B1YST1)
- Burkholderia cenocepacia (strain ATCC BAA-245 / DSM 16553 / LMG 16656 / NCTC 13227 / J2315 / CF5610) (Burkholderia cepacia (strain J2315)): lpxC (B4E5Y5)
- Burkholderia cenocepacia (strain HI2424): lpxC (A0K493)
- Burkholderia lata (strain ATCC 17760 / DSM 23089 / LMG 22485 / NCIMB 9086 / R18194 / 383): lpxC (Q39JW3)
- Burkholderia mallei (strain ATCC 23344): lpxC (Q62GT5)
- Burkholderia mallei (strain NCTC 10229): lpxC (A2S5T7)
- Burkholderia mallei (strain NCTC 10247): lpxC (A3MR71)
- Burkholderia mallei (strain SAVP1): lpxC (A1V0R0)
- Burkholderia multivorans (strain ATCC 17616 / 249): lpxC (A9AI89)
- Burkholderia orbicola (strain AU 1054): lpxC (Q1BZF6)
- Burkholderia orbicola (strain MC0-3): lpxC (B1JV85)
- Burkholderia pseudomallei (strain 1106a): lpxC (A3NZK8)
- Burkholderia pseudomallei (strain 1710b): lpxC (Q3JNE6)
- Burkholderia pseudomallei (strain 668): lpxC (A3NDV6)
- Burkholderia pseudomallei (strain K96243): lpxC (Q63QK4)
- Burkholderia thailandensis (strain ATCC 700388 / DSM 13276 / CCUG 48851 / CIP 106301 / E264): lpxC (Q2SZH6)
- Burkholderia vietnamiensis (strain G4 / LMG 22486) (Burkholderia cepacia (strain R1808)): lpxC (A4JBA1)
- Campylobacter concisus (strain 13826): lpxC (A7ZC65)
- Campylobacter curvus (strain 525.92): lpxC (A7GZZ5)
- Campylobacter fetus subsp. fetus (strain 82-40): lpxC (A0RQZ8)
- Campylobacter hominis (strain ATCC BAA-381 / DSM 21671 / CCUG 45161 / LMG 19568 / NCTC 13146 / CH001A): lpxC (A7I3V4)
- Campylobacter jejuni (strain RM1221): lpxC (Q5HX34)
- Campylobacter jejuni subsp. doylei (strain ATCC BAA-1458 / RM4099 / 269.97): lpxC (A7H1L1)
- Campylobacter jejuni subsp. jejuni serotype O:2 (strain ATCC 700819 / NCTC 11168): lpxC (Q9PIZ5)
- Campylobacter jejuni subsp. jejuni serotype O:23/36 (strain 81-176): lpxC (A1VXL5)
- Campylobacter jejuni subsp. jejuni serotype O:6 (strain 81116 / NCTC 11828): lpxC (A8FJT7)
- Campylobacter lari (strain RM2100 / D67 / ATCC BAA-1060): lpxC (B9KEU6)
- Cellvibrio japonicus (strain Ueda107) (Pseudomonas fluorescens subsp. cellulosa): lpxC (B3PCL2)
- Chlamydia abortus (strain DSM 27085 / S26/3) (Chlamydophila abortus): lpxC (Q5L725)
- Chlamydia caviae (strain ATCC VR-813 / DSM 19441 / 03DC25 / GPIC) (Chlamydophila caviae): lpxC (Q824Q4)
- Chlamydia felis (strain Fe/C-56) (Chlamydophila felis): lpxC (Q252U8)
- Chlamydia muridarum (strain MoPn / Nigg): lpxC (Q9PJK9)
- Chlamydia pneumoniae (Chlamydophila pneumoniae): lpxC (Q9Z7Q2)
- Chlamydia trachomatis serovar A (strain ATCC VR-571B / DSM 19440 / HAR-13): lpxC (Q3KLG4)
- Chlamydia trachomatis serovar D (strain ATCC VR-885 / DSM 19411 / UW-3/Cx): lpxC (O84538)
- Chlamydia trachomatis serovar L2 (strain ATCC VR-902B / DSM 19102 / 434/Bu): lpxC (B0B8A7)
- Chlamydia trachomatis serovar L2b (strain UCH-1/proctitis): lpxC (B0B9Y6)
- Chlorobaculum tepidum (strain ATCC 49652 / DSM 12025 / NBRC 103806 / TLS) (Chlorobium tepidum): lpxC/fabZ (Q8KBX0)
- Chromobacterium violaceum (strain ATCC 12472 / DSM 30191 / JCM 1249 / CCUG 213 / NBRC 12614 / NCIMB 9131 / NCTC 9757 / MK): lpxC (Q7NQ05)
- Chromohalobacter israelensis (strain ATCC BAA-138 / DSM 3043 / CIP 106854 / NCIMB 13768 / 1H11) (Chromohalobacter salexigens): lpxC (Q1QVH3)
- Citrifermentans bemidjiense (strain ATCC BAA-1014 / DSM 16622 / JCM 12645 / Bem) (Geobacter bemidjiensis): lpxC (B5EFL8)
- Citrobacter koseri (strain ATCC BAA-895 / CDC 4225-83 / SGSC4696): lpxC (A8ALK0)
- Colwellia psychrerythraea (strain 34H / ATCC BAA-681) (Vibrio psychroerythus): lpxC (Q47VR7)
- Coxiella burnetii (strain CbuG_Q212) (Coxiella burnetii (strain Q212)): lpxC (B6J2P6)
- Coxiella burnetii (strain CbuK_Q154) (Coxiella burnetii (strain Q154)): lpxC (B6J5J6)
- Coxiella burnetii (strain Dugway 5J108-111): lpxC (A9KEQ6)
- Coxiella burnetii (strain RSA 331 / Henzerling II): lpxC (A9NA51)
- Coxiella burnetii (strain RSA 493 / Nine Mile phase I): lpxC (Q83F11)
- Cronobacter sakazakii (strain ATCC BAA-894) (Enterobacter sakazakii): lpxC (A7MQ65)
- Cupriavidus metallidurans (strain ATCC 43123 / DSM 2839 / NBRC 102507 / CH34) (Ralstonia metallidurans): lpxC (Q1LIN3)
- Cupriavidus necator (strain ATCC 17699 / DSM 428 / KCTC 22496 / NCIMB 10442 / H16 / Stanier 337) (Ralstonia eutropha): lpxC (Q0K6N1)
- Cupriavidus pinatubonensis (strain JMP 134 / LMG 1197) (Cupriavidus necator (strain JMP 134)): lpxC (Q46X01)
- Cupriavidus taiwanensis (strain DSM 17343 / BCRC 17206 / CCUG 44338 / CIP 107171 / LMG 19424 / R1) (Ralstonia taiwanensis (strain LMG 19424)): lpxC (B3R6V2)
- Cyanidium caldarium (Red alga): lpxC (Q9TLX3)
- Dechloromonas aromatica (strain RCB): lpxC (Q47AB0)
- Delftia acidovorans (strain DSM 14801 / SPH-1): lpxC (A9BUL2)
- Ectopseudomonas mendocina (strain ymp) (Pseudomonas mendocina): lpxC (A4XQT0)
- Edwardsiella ictaluri (strain 93-146): lpxC (C5B9G2)
- Enterobacter sp. (strain 638): lpxC (A4W6J9)
- Erwinia tasmaniensis (strain DSM 17950 / CFBP 7177 / CIP 109463 / NCPPB 4357 / Et1/99): lpxC (B2VD67)
- Escherichia coli (strain 55989 / EAEC): lpxC (B7LFW6)
- Escherichia coli (strain ATCC 8739 / DSM 1576 / NBRC 3972 / NCIMB 8545 / WDCM 00012 / Crooks): lpxC (B1IR82)
- Escherichia coli (strain K12 / DH10B): lpxC (B1XC73)
- Escherichia coli (strain K12 / MC4100 / BW2952): lpxC (C4ZRJ1)
- Escherichia coli (strain K12): lpxC (P0A725)
- Escherichia coli (strain SE11): lpxC (B6HZ74)
- Escherichia coli (strain SMS-3-5 / SECEC): lpxC (B1LG33)
- Escherichia coli (strain UTI89 / UPEC): lpxC (Q1RG99)
- Escherichia coli O127:H6 (strain E2348/69 / EPEC): lpxC (B7UIE6)
- Escherichia coli O139:H28 (strain E24377A / ETEC): lpxC (A7ZHI7)
- Escherichia coli O157:H7: lpxC (P0A727)
- Escherichia coli O157:H7 (strain EC4115 / EHEC): lpxC (B5YZD2)
- Escherichia coli O17:K52:H18 (strain UMN026 / ExPEC): lpxC (B7N7W9)
- Escherichia coli O1:K1 / APEC: lpxC (A1A7E1)
- Escherichia coli O45:K1 (strain S88 / ExPEC): lpxC (B7MAL9)
- Escherichia coli O6:H1 (strain CFT073 / ATCC 700928 / UPEC): lpxC (P0A726)
- Escherichia coli O6:K15:H31 (strain 536 / UPEC): lpxC (Q0TLP3)
- Escherichia coli O7:K1 (strain IAI39 / ExPEC): lpxC (B7NHK2)
- Escherichia coli O8 (strain IAI1): lpxC (B7M139)
- Escherichia coli O81 (strain ED1a): lpxC (B7MNV5)
- Escherichia coli O9:H4 (strain HS): lpxC (A7ZW48)
- Escherichia fergusonii (strain ATCC 35469 / DSM 13698 / CCUG 18766 / IAM 14443 / JCM 21226 / LMG 7866 / NBRC 102419 / NCTC 12128 / CDC 0568-73): lpxC (B7LWG2)
- Francisella tularensis subsp. holarctica (strain FTNF002-00 / FTA): lpxC (A7NET5)
- Francisella tularensis subsp. holarctica (strain LVS): lpxC (Q2A186)
- Francisella tularensis subsp. holarctica (strain OSU18): lpxC (Q0BK05)
- Francisella tularensis subsp. tularensis (strain FSC 198): lpxC (Q14JP5)
- Francisella tularensis subsp. tularensis (strain SCHU S4 / Schu 4): lpxC (Q5NI92)
- Francisella tularensis subsp. tularensis (strain WY96-3418): lpxC (A4J049)
- Geobacter sp. (strain M21): lpxC (C6E4T9)
- Geotalea uraniireducens (strain Rf4) (Geobacter uraniireducens): lpxC (A5GA17)
- Glaesserella parasuis serovar 5 (strain SH0165) (Haemophilus parasuis): lpxC (B8F3C2)
- Gloeothece citriformis (strain PCC 7424) (Cyanothece sp. (strain PCC 7424)): lpxC (B7KKQ2)
- Haemophilus ducreyi (strain 35000HP / ATCC 700724): lpxC (Q7VMY6)
- Haemophilus influenzae (strain 86-028NP): lpxC (Q4QLF2)
- Haemophilus influenzae (strain ATCC 51907 / DSM 11121 / KW20 / Rd): lpxC (P45070)
- Haemophilus influenzae (strain PittEE): lpxC (A5UCW3)
- Haemophilus influenzae (strain PittGG): lpxC (A5UIR8)
- Hahella chejuensis (strain KCTC 2396): lpxC (Q2S9Z8)
- Halorhodospira halophila (strain DSM 244 / SL1) (Ectothiorhodospira halophila (strain DSM 244 / SL1)): lpxC (A1WYT6)
- Hamiltonella defensa subsp. Acyrthosiphon pisum (strain 5AT): lpxC (C4K730)
- Helicobacter hepaticus (strain ATCC 51449 / 3B1): lpxC (Q7VHF2)
- Helicobacter pylori (strain ATCC 700392 / 26695) (Campylobacter pylori): lpxC (O25692)
- Helicobacter pylori (strain HPAG1): lpxC (Q1CUB0)
- Helicobacter pylori (strain J99 / ATCC 700824) (Campylobacter pylori J99): lpxC (Q9ZM50)
- Histophilus somni (strain 129Pt) (Haemophilus somnus): lpxC (Q0I1C7)
- Histophilus somni (strain 2336) (Haemophilus somnus): lpxC (B0US73)
- Hydrogenovibrio crunogenus (strain DSM 25203 / XCL-2) (Thiomicrospira crunogena): lpxC (Q31I39)
- Idiomarina loihiensis (strain ATCC BAA-735 / DSM 15497 / L2-TR): lpxC (Q5R0M7)
- Klebsiella pneumoniae subsp. pneumoniae (strain ATCC 700721 / MGH 78578): lpxC (A6T4N9)
- Klebsiella variicola (strain 342) (Klebsiella pneumoniae): lpxC (B5Y1U1)
- Laribacter hongkongensis (strain HLHK9): lpxC (C1D5L0)
- Lawsonia intracellularis (strain PHE/MN1-00): lpxC (Q1MQP6)
- Legionella pneumophila (strain Corby): lpxC (A5IAW8)
- Legionella pneumophila (strain Lens): lpxC (Q5WTJ3)
- Legionella pneumophila (strain Paris): lpxC (Q5X1T2)
- Legionella pneumophila subsp. pneumophila (strain Philadelphia 1 / ATCC 33152 / DSM 7513): lpxC (Q5ZSB1)
- Leptospira biflexa serovar Patoc (strain Patoc 1 / ATCC 23582 / Paris): lpxC (B0SS82)
- Leptospira biflexa serovar Patoc (strain Patoc 1 / Ames): lpxC (B0S9V0)
- Leptospira borgpetersenii serovar Hardjo-bovis (strain JB197): lpxC (Q04T70)
- Leptospira borgpetersenii serovar Hardjo-bovis (strain L550): lpxC (Q051J2)
- Leptospira interrogans serogroup Icterohaemorrhagiae serovar Lai (strain 56601): lpxC (Q8F3U4)
- Leptospira interrogans serogroup Icterohaemorrhagiae serovar copenhageni (strain Fiocruz L1-130): lpxC (Q72RV5)
- Mannheimia succiniciproducens (strain KCTC 0769BP / MBEL55E): lpxC (Q65RZ4)
- Marinobacter nauticus (strain ATCC 700491 / DSM 11845 / VT8) (Marinobacter aquaeolei): lpxC (A1U3F2)
- Marinomonas sp. (strain MWYL1): lpxC (A6VYJ2)
- Methylobacillus flagellatus (strain ATCC 51484 / DSM 6875 / VKM B-1610 / KT): lpxC (Q1GZ08)
- Methylococcus capsulatus (strain ATCC 33009 / NCIMB 11132 / Bath): lpxC (Q604W4)
- Myxococcus xanthus (strain DK1622): lpxC (Q1D2K0)
- Nautilia profundicola (strain ATCC BAA-1463 / DSM 18972 / AmH): lpxC (B9L6E8)
- Neisseria gonorrhoeae (strain ATCC 700825 / FA 1090): lpxC (Q5F569)
- Neisseria meningitidis serogroup A / serotype 4A (strain DSM 15465 / Z2491): lpxC (Q9JWS2)
- Neisseria meningitidis serogroup B (strain ATCC BAA-335 / MC58): lpxC (Q9K1Q3)
- Neisseria meningitidis serogroup C (strain 053442): lpxC (A9LZR8)
- Neisseria meningitidis serogroup C / serotype 2a (strain ATCC 700532 / DSM 15464 / FAM18): lpxC (A1KR52)
- Nitratidesulfovibrio vulgaris (strain ATCC 29579 / DSM 644 / CCUG 34227 / NCIMB 8303 / VKM B-1760 / Hildenborough) (Desulfovibrio vulgaris): lpxC (Q727D8)
- Nitratiruptor sp. (strain SB155-2): lpxC (A6Q223)
- Nitrosococcus oceani (strain ATCC 19707 / BCRC 17464 / JCM 30415 / NCIMB 11848 / C-107): lpxC (Q3J796)
- Nostoc punctiforme (strain ATCC 29133 / PCC 73102): lpxC (B2IWK6)
- Nostoc sp. (strain PCC 7120 / SAG 25.82 / UTEX 2576): lpxC (Q8YUR5)
- Oleidesulfovibrio alaskensis (strain ATCC BAA-1058 / DSM 17464 / G20) (Desulfovibrio alaskensis): lpxC (Q30X16)
- Paraburkholderia phymatum (strain DSM 17167 / CIP 108236 / LMG 21445 / STM815) (Burkholderia phymatum): lpxC (B2JHF3)
- Paraburkholderia phytofirmans (strain DSM 17436 / LMG 22146 / PsJN) (Burkholderia phytofirmans): lpxC (B2SYW8)
- Paraburkholderia xenovorans (strain LB400): lpxC (Q13TZ9)
- Paracidovorax citrulli (strain AAC00-1) (Acidovorax citrulli): lpxC (A1TKD7)
- Paramagnetospirillum magneticum (strain ATCC 700264 / AMB-1) (Magnetospirillum magneticum): lpxC (Q2W0G6)
- Pasteurella multocida (strain Pm70): lpxC (Q9CPA5)
- Pectobacterium atrosepticum (strain SCRI 1043 / ATCC BAA-672) (Erwinia carotovora subsp. atroseptica): lpxC (Q6D0I9)
- Phenylobacterium zucineum (strain HLK1): lpxC (B4RFF2)
- Photobacterium profundum (strain SS9): lpxC (Q6LMG1)
- Photorhabdus laumondii subsp. laumondii (strain DSM 15139 / CIP 105565 / TT01) (Photorhabdus luminescens subsp. laumondii): lpxC (Q7N153)
- Polaromonas naphthalenivorans (strain CJ2): lpxC (A1VST0)
- Polaromonas sp. (strain JS666 / ATCC BAA-500): lpxC (Q12EK9)
- Polynucleobacter asymbioticus (strain DSM 18221 / CIP 109841 / QLW-P1DMWA-1) (Polynucleobacter necessarius subsp. asymbioticus): lpxC (A4SV81)
- Polynucleobacter necessarius subsp. necessarius (strain STIR1): lpxC (B1XT16)
- Porphyromonas gingivalis (strain ATCC BAA-308 / W83): lpxC/fabZ (Q7MXT8)
- Proteus mirabilis (strain HI4320): lpxC (B4F105)
- Pseudoalteromonas atlantica (strain T6c / ATCC BAA-1087): lpxC (Q15Q23)
- Pseudoalteromonas translucida (strain TAC 125): lpxC (Q3IFY6)
- Pseudomonas aeruginosa (strain ATCC 15692 / DSM 22644 / CIP 104116 / JCM 14847 / LMG 12228 / 1C / PRS 101 / PAO1): lpxC (P47205)
- Pseudomonas aeruginosa (strain LESB58): lpxC (B7UZI4)
- Pseudomonas aeruginosa (strain UCBPP-PA14): lpxC (Q02H34)
- Pseudomonas entomophila (strain DSM 28517 / CCUG 61470 / CECT 7985 / L48): lpxC (Q1I5C4)
- Pseudomonas fluorescens (strain ATCC BAA-477 / NRRL B-23932 / Pf-5): lpxC (Q4K6J9)
- Pseudomonas fluorescens (strain Pf0-1): lpxC (Q3K750)
- Pseudomonas fluorescens (strain SBW25): lpxC (C3KDE0)
- Pseudomonas paraeruginosa (strain DSM 24068 / PA7) (Pseudomonas aeruginosa (strain PA7)): lpxC (A6VB79)
- Pseudomonas putida (strain ATCC 47054 / DSM 6125 / CFBP 8728 / NCIMB 11950 / KT2440): lpxC (Q88N71)
- Pseudomonas putida (strain ATCC 700007 / DSM 6899 / JCM 31910 / BCRC 17059 / LMG 24140 / F1): lpxC (A5W8P4)
- Pseudomonas putida (strain GB-1): lpxC (B0KFS0)
- Pseudomonas putida (strain W619): lpxC (B1J3I7)
- Pseudomonas savastanoi pv. phaseolicola (strain 1448A / Race 6) (Pseudomonas syringae pv. phaseolicola (strain 1448A / Race 6)): lpxC (Q48EG4)
- Pseudomonas syringae pv. syringae (strain B728a): lpxC (Q4ZNZ6)
- Pseudomonas syringae pv. tomato (strain ATCC BAA-871 / DC3000): lpxC (Q87WZ1)
- Psychrobacter arcticus (strain DSM 17307 / VKM B-2377 / 273-4): lpxC (Q4FQW6)
- Psychrobacter cryohalolentis (strain ATCC BAA-1226 / DSM 17306 / VKM B-2378 / K5): lpxC (Q1Q950)
- Psychrobacter sp. (strain PRwf-1): lpxC (A5WCU4)
- Ralstonia nicotianae (strain ATCC BAA-1114 / GMI1000) (Ralstonia solanacearum): lpxC (Q9KHL6)
- Ralstonia pickettii (strain 12J): lpxC (B2UCX0)
- Rickettsia africae (strain ESF-5): lpxC (C3PMV2)
- Rickettsia bellii (strain OSU 85-389): lpxC (A8GWA4)
- Rickettsia bellii (strain RML369-C): lpxC (Q1RHX9)
- Rickettsia canadensis (strain McKiel): lpxC (A8EY05)
- Rickettsia conorii (strain ATCC VR-613 / Malish 7): lpxC (Q92IT1)
- Rickettsia felis (strain ATCC VR-1525 / URRWXCal2) (Rickettsia azadi): lpxC (Q4UKP8)
- Rickettsia prowazekii (strain Madrid E): lpxC (Q9ZDS1)
- Rickettsia typhi (strain ATCC VR-144 / Wilmington): lpxC (Q68XB5)
- Ruthia magnifica subsp. Calyptogena magnifica: lpxC (A1AW96)
- Saccharophagus degradans (strain 2-40 / ATCC 43961 / DSM 17024): lpxC (Q21MG3)
- Salmonella agona (strain SL483): lpxC (B5F7X0)
- Salmonella arizonae (strain ATCC BAA-731 / CDC346-86 / RSK2980): lpxC (A9MQB6)
- Salmonella choleraesuis (strain SC-B67): lpxC (Q57TC4)
- Salmonella dublin (strain CT_02021853): lpxC (B5FI78)
- Salmonella enteritidis PT4 (strain P125109): lpxC (B5R2N0)
- Salmonella gallinarum (strain 287/91 / NCTC 13346): lpxC (B5RH70)
- Salmonella heidelberg (strain SL476): lpxC (B4TJ93)
- Salmonella newport (strain SL254): lpxC (B4SU56)
- Salmonella paratyphi A (strain AKU_12601): lpxC (B5BLC8)
- Salmonella paratyphi A (strain ATCC 9150 / SARB42): lpxC (Q5PDD1)
- Salmonella paratyphi B (strain ATCC BAA-1250 / SPB7): lpxC (A9MZM5)
- Salmonella paratyphi C (strain RKS4594): lpxC (C0Q5J2)
- Salmonella schwarzengrund (strain CVM19633): lpxC (B4TXI4)
- Salmonella typhi: lpxC (Q8Z9G5)
- Salmonella typhimurium (strain LT2 / SGSC1412 / ATCC 700720): lpxC (Q8ZRT9)
- Shewanella amazonensis (strain ATCC BAA-1098 / SB2B): lpxC (A1S2G4)
- Shewanella baltica (strain OS155 / ATCC BAA-1091): lpxC (A3CZM6)
- Shewanella baltica (strain OS185): lpxC (A6WID6)
- Shewanella baltica (strain OS195): lpxC (A9KY34)
- Shewanella baltica (strain OS223): lpxC (B8E6A3)
- Shewanella denitrificans (strain OS217 / ATCC BAA-1090 / DSM 15013): lpxC (Q12SC1)
- Shewanella frigidimarina (strain NCIMB 400): lpxC (Q07WJ0)
- Shewanella halifaxensis (strain HAW-EB4): lpxC (B0TQP2)
- Shewanella loihica (strain ATCC BAA-1088 / PV-4): lpxC (A3QIL6)
- Shewanella oneidensis (strain ATCC 700550 / JCM 31522 / CIP 106686 / LMG 19005 / NCIMB 14063 / MR-1): lpxC (Q8E9Q2)
- Shewanella pealeana (strain ATCC 700345 / ANG-SQ1): lpxC (A8H979)
- Shewanella piezotolerans (strain WP3 / JCM 13877): lpxC (B8CNL6)
- Shewanella putrefaciens (strain CN-32 / ATCC BAA-453): lpxC (A4Y2P1)
- Shewanella sediminis (strain HAW-EB3): lpxC (A8FQA5)
- Shewanella sp. (strain ANA-3): lpxC (A0L1N7)
- Shewanella sp. (strain MR-4): lpxC (Q0HE88)
- Shewanella sp. (strain MR-7): lpxC (Q0HZR1)
- Shewanella sp. (strain W3-18-1): lpxC (A1RF01)
- Shewanella violacea (strain JCM 10179 / CIP 106290 / LMG 19151 / DSS12): lpxC (Q9EV47)
- Shewanella woodyi (strain ATCC 51908 / MS32): lpxC (B1KKX2)
- Shigella boydii serotype 18 (strain CDC 3083-94 / BS512): lpxC (B2U2A1)
- Shigella boydii serotype 4 (strain Sb227): lpxC (Q326D9)
- Shigella dysenteriae serotype 1 (strain Sd197): lpxC (Q32JZ6)
- Shigella flexneri: lpxC (P0A728)
- Shigella flexneri serotype 5b (strain 8401): lpxC (Q0T8A1)
- Shigella sonnei (strain Ss046): lpxC (Q3Z5R3)
- Sodalis glossinidius (strain morsitans): lpxC (Q2NVU6)
- Solibacter usitatus (strain Ellin6076): lpxC (Q029X9)
- Stenotrophomonas maltophilia (strain K279a): lpxC (B2FPA9)
- Stenotrophomonas maltophilia (strain R551-3): lpxC (B4SJY1)
- Sulfurimonas denitrificans (strain ATCC 33889 / DSM 1251) (Thiomicrospira denitrificans (strain ATCC 33889 / DSM 1251)): lpxC (Q30ST0)
- Sulfurovum sp. (strain NBC37-1): lpxC (A6QBQ9)
- Synechocystis sp. (strain ATCC 27184 / PCC 6803 / Kazusa): lpxC (P72988)
- Syntrophotalea carbinolica (strain DSM 2380 / NBRC 103641 / GraBd1) (Pelobacter carbinolicus): lpxC (Q3A225)
- Syntrophus aciditrophicus (strain SB): lpxC (Q2LVE4)
- Teredinibacter turnerae (strain ATCC 39867 / T7901): lpxC (C5BP28)
- Thermodesulfovibrio yellowstonii (strain ATCC 51303 / DSM 11347 / YP87): lpxC (B5YKK1)
- Thermosynechococcus vestitus (strain NIES-2133 / IAM M-273 / BP-1): lpxC (Q8DI02)
- Thioalkalivibrio sulfidiphilus (strain HL-EbGR7): lpxC (B8GMN6)
- Thiobacillus denitrificans (strain ATCC 25259 / T1): lpxC (Q3SMG6)
- Tolumonas auensis (strain DSM 9187 / NBRC 110442 / TA 4): lpxC (C4LA30)
- Trichormus variabilis (strain ATCC 29413 / PCC 7937) (Anabaena variabilis): lpxC (Q3MH15)
- Variovorax paradoxus (strain S110): lpxC (C5CNG0)
- Verminephrobacter eiseniae (strain EF01-2): lpxC (A1WI31)
- Vesicomyosocius okutanii subsp. Calyptogena okutanii (strain HA): lpxC (A5CWY8)
- Vibrio atlanticus (strain LGP32) (Vibrio splendidus (strain Mel32)): lpxC (B7VJ08)
- Vibrio campbellii (strain ATCC BAA-1116): lpxC (A7MXQ6)
- Vibrio cholerae serotype O1 (strain ATCC 39315 / El Tor Inaba N16961): lpxC (Q9KPH2)
- Vibrio cholerae serotype O1 (strain ATCC 39541 / Classical Ogawa 395 / O395): lpxC (A5F5P3)
- Vibrio cholerae serotype O1 (strain M66-2): lpxC (C3LQU1)
- Vibrio parahaemolyticus serotype O3:K6 (strain RIMD 2210633): lpxC (Q87SF9)
- Vibrio vulnificus (strain CMCP6): lpxC (Q8DEL6)
- Vibrio vulnificus (strain YJ016): lpxC (Q7MNU6)
- Wigglesworthia glossinidia brevipalpis: lpxC (Q8D300)
- Wolinella succinogenes (strain ATCC 29543 / DSM 1740 / CCUG 13145 / JCM 31913 / LMG 7466 / NCTC 11488 / FDC 602W) (Vibrio succinogenes): lpxC (Q7M7X7)
- Xanthomonas campestris pv. campestris (strain 8004): lpxC (Q4UQX6)
- Xanthomonas campestris pv. campestris (strain ATCC 33913 / DSM 3586 / NCPPB 528 / LMG 568 / P 25): lpxC (Q8PCJ5)
- Xanthomonas campestris pv. campestris (strain B100): lpxC (B0RV99)
- Xanthomonas citri pv. citri (strain 306): lpxC (Q8PPA3)
- Xanthomonas euvesicatoria pv. vesicatoria (strain 85-10) (Xanthomonas campestris pv. vesicatoria): lpxC (Q3BXE6)
- Xanthomonas oryzae pv. oryzae (strain KACC10331 / KXO85): lpxC (Q5GW46)
- Xanthomonas oryzae pv. oryzae (strain MAFF 311018): lpxC (Q2NZC4)
- Xanthomonas oryzae pv. oryzae (strain PXO99A): lpxC (B2SNZ9)
- Xylella fastidiosa (strain 9a5c): lpxC (Q9PF75)
- Xylella fastidiosa (strain Temecula1 / ATCC 700964): lpxC (Q87AG5)
- Yersinia pestis: lpxC (Q8ZIE3)
- Yersinia pseudotuberculosis serotype I (strain IP32953): lpxC (Q66EJ9)
- Yersinia pseudotuberculosis serotype O:1b (strain IP 31758): lpxC (A7FM60)

This is EC 3.5.1.108, UDP-3-O-acyl-N-acetylglucosamine deacetylase.
Other names: UDP-3-O-((R)-3-hydroxymyristoyl)-N-acetylglucosamine deacetylase; UDP-3-O-[3-hydroxymyristoyl] N-acetylglucosamine deacetylase; UDP-3-O-acyl-GlcNAc deacetylase
Class: Hydrolases (EC 3.-.-.-) > Acting on carbon-nitrogen bonds, other than peptide bonds (EC 3.5.-.-) > In linear amides (EC 3.5.1.-)
Comments:
- A zinc protein.
- The enzyme catalyzes a committed step in the biosynthesis of lipid A.
- Formerly EC 3.5.1.n1.
